Pathway figure: The calculated geometries for xylobiose to xylose with possible POx species (C–P–O, C3–PO, C–O–P) on MC600P1
Paper: Novel Phosphorus-Doped
Magnetic and Deactivation-Resistant
Solid Catalysts for Nonenzymatic Sugar Production from Biomass Hemicellulose. Yiping Luo, et al. ACS Sustain Chem Eng. 2025 Dec 11;14(5). PMC12892882, F7

Caption: (A) The calculated geometries for xylobiose to xylose with possible POx species (C–P–O, C3–PO, C–O–P) on MC600P1.2; (B) the pathway of hemicellulose saccharification by traditional Brønsted acid or MC600P1.2
